Reaction: UDP + 1,2-Diacyl-3-beta-D-galactosyl-sn-glycerol (n-C16) = UDP-alpha-D-galactose + 1,2-dihexadecanoyl-sn-glycerol
Not balanced or not checked.
Compounds:
- UDP (MNXM1102128; chebi:58223), C9H11N2O12P2, charge -3, SMILES O=C1C=CN([C@@H]2O[C@H](COP(=O)([O-])OP(=O)([O-])[O-])[C@@H](O)[C@H]2O)C(=O)N1
- 1,2-Diacyl-3-beta-D-galactosyl-sn-glycerol (n-C16) (MNXM146470; biggM:mgdg160)
- UDP-alpha-D-galactose (MNXM1104754; chebi:66914), C15H22N2O17P2, charge -2, SMILES O=C1C=CN([C@@H]2O[C@H](COP(=O)([O-])OP(=O)([O-])O[C@H]3O[C@H](CO)[C@H](O)[C@H](O)[C@H]3O)[C@@H](O)[C@H]2O)C(=O)N1
- 1,2-dihexadecanoyl-sn-glycerol (MNXM3132; chebi:82929), C35H68O5, charge 0, SMILES CCCCCCCCCCCCCCCC(=O)OC[C@H](CO)OC(=O)CCCCCCCCCCCCCCC

The same reaction in each source database:
- BiGG: H+ + UDP C9H11N2O12P2 + 1,2-Diacyl-3-beta-D-galactosyl-sn-glycerol (n-C16) = 1,2-Diacyl-sn-glycerol (dihexadecanoyl, n-C16:0) + UDPgalactose

Names: UDPgalactose 1,2-diacylglycerol 3-beta-D-galactosyltransferase (n-C16 0)

Source identifiers: BiGG MGDG160
MetaNetX MNXR101514
